Complex: NCOA2-RXRA-VDR complex
Species: Homo sapiens
Database: CORUM
Description: Liganded VDR allosterically modifies RXR from an unliganded- to a liganded-receptor conformation, in the absence of RXR ligand. As a result of the proposed allosteric modification of RXR by liganded VDR, the heterodimerized RXR shows the “phantom ligand effect” and thus acquires the capability to recruit coactivators such as NCOA2 (transcriptional intermediary factor 2; TIF2) (PMID: 12893883). The protein complex has been purified using tri-hybrid experiments.
Synonyms: TIF2-NR2B1-NR1I1 complex
Functions: nucleus; cellular response to hormone stimulus; positive regulation of DNA-templated transcription; cellular response to vitamin D
Drugs: Using luciferase activity assays in HeLa cells, it was shown that calcitriol (vitamin D3) and colecalciferol (vitamin D3) increase the activity of the RXRA-TIF2-VDR complex (PMID: 12893883).
Cell line: HeLa cells
Purification: two hybrid; luminiscence technology
Reference: PMID 12893883

Subunits (3):
- NCOA2 (nuclear receptor coactivator 2): Nuclear receptor coactivator 2
- RXRA (retinoid X receptor alpha): Retinoic acid receptor RXR-alpha
- VDR (vitamin D receptor): Vitamin D3 receptor
